Organism: Homo sapiens

Regulation collected from pathway and interaction resources:
- Signalling regulators without a cited paper, each activates [this gene product]: BACE1, RHOF [Wang]
- FOXP3 (Forkhead box protein P3) regulates transcription of [this gene product] [HTRIdb; PMID 20554955]
- POU2F1 (POU domain, class 2, transcription factor 1) induces transcription of [this gene product] [RegNetwork, TRED, TRRUST, DoRothEA confidence A; PMID 10814704]
- SP1 (Transcription factor Sp1) induces transcription of [this gene product] [ReMap, TRRUST, DoRothEA confidence B; PMID 10814704]
- Binding partners, no direction known: [this gene product] [HINT, HPRD; PMID 32971290, 11356854]

Intercellular roles and location: adhesion, cell adhesion, cell surface, cell surface ligand, extracellular, intracellular, plasma membrane, secreted, transmembrane

Target: ST6GAL1
Identifier: P15907
Protein name: Beta-galactoside alpha-2,6-sialyltransferase 1